methylmercuric chloride (part 4 of 5)
Homo sapiens, Comparative Toxicogenomics Database, MeSH C004925

- [NOG protein co-treated with methylmercuric chloride co-treated with dorsomorphin co-treated with 4-(5-benzo(1,3)dioxol-5-yl-4-pyridin-2-yl-1H-imidazol-2-yl)benzamide] results in increased expression of MTHFD2 mRNA (PMID 27188386)
- [NOG protein co-treated with methylmercuric chloride co-treated with dorsomorphin co-treated with 4-(5-benzo(1,3)dioxol-5-yl-4-pyridin-2-yl-1H-imidazol-2-yl)benzamide] results in increased expression of MYCN mRNA (PMID 27188386)
- [NOG protein co-treated with methylmercuric chloride co-treated with dorsomorphin co-treated with 4-(5-benzo(1,3)dioxol-5-yl-4-pyridin-2-yl-1H-imidazol-2-yl)benzamide] results in increased expression of NACC2 mRNA (PMID 27188386)
- [NOG protein co-treated with methylmercuric chloride co-treated with dorsomorphin co-treated with 4-(5-benzo(1,3)dioxol-5-yl-4-pyridin-2-yl-1H-imidazol-2-yl)benzamide] results in increased expression of NAV1 mRNA (PMID 27188386)
- [NOG protein co-treated with methylmercuric chloride co-treated with dorsomorphin co-treated with 4-(5-benzo(1,3)dioxol-5-yl-4-pyridin-2-yl-1H-imidazol-2-yl)benzamide] results in increased expression of NBN mRNA (PMID 27188386)
- [NOG protein co-treated with methylmercuric chloride co-treated with dorsomorphin co-treated with 4-(5-benzo(1,3)dioxol-5-yl-4-pyridin-2-yl-1H-imidazol-2-yl)benzamide] results in decreased expression of NCALD mRNA (PMID 27188386)
- [NOG protein co-treated with methylmercuric chloride co-treated with dorsomorphin co-treated with 4-(5-benzo(1,3)dioxol-5-yl-4-pyridin-2-yl-1H-imidazol-2-yl)benzamide] results in increased expression of NCOR2 mRNA (PMID 27188386)
- [NOG protein co-treated with methylmercuric chloride co-treated with dorsomorphin co-treated with 4-(5-benzo(1,3)dioxol-5-yl-4-pyridin-2-yl-1H-imidazol-2-yl)benzamide] results in increased expression of NEAT1 mRNA (PMID 27188386)
- [NOG protein co-treated with methylmercuric chloride co-treated with dorsomorphin co-treated with 4-(5-benzo(1,3)dioxol-5-yl-4-pyridin-2-yl-1H-imidazol-2-yl)benzamide] results in increased expression of NEDD9 mRNA (PMID 27188386)
- [NOG protein co-treated with methylmercuric chloride co-treated with dorsomorphin co-treated with 4-(5-benzo(1,3)dioxol-5-yl-4-pyridin-2-yl-1H-imidazol-2-yl)benzamide] results in decreased expression of NEUROD1 mRNA (PMID 27188386)
- NEXN-AS1 protein affects the reaction [methylmercuric chloride results in increased expression of TNF mRNA] (PMID 31878059)
- [NOG protein co-treated with methylmercuric chloride co-treated with dorsomorphin co-treated with 4-(5-benzo(1,3)dioxol-5-yl-4-pyridin-2-yl-1H-imidazol-2-yl)benzamide] results in decreased expression of NF1 mRNA (PMID 27188386)
- Acetylcysteine inhibits the reaction [methylmercuric chloride results in increased expression of NFE2L2 protein] (PMID 27917510)
- Sodium Selenite affects the reaction [methylmercuric chloride affects the localization of NFE2L2 protein] (PMID 24816296)
- [NOG protein co-treated with methylmercuric chloride co-treated with dorsomorphin co-treated with 4-(5-benzo(1,3)dioxol-5-yl-4-pyridin-2-yl-1H-imidazol-2-yl)benzamide] results in increased expression of NHLH2 mRNA (PMID 27188386)
- [NOG protein co-treated with methylmercuric chloride co-treated with dorsomorphin co-treated with 4-(5-benzo(1,3)dioxol-5-yl-4-pyridin-2-yl-1H-imidazol-2-yl)benzamide] results in increased expression of NHSL1 mRNA (PMID 27188386)
- [NOG protein co-treated with methylmercuric chloride co-treated with dorsomorphin co-treated with 4-(5-benzo(1,3)dioxol-5-yl-4-pyridin-2-yl-1H-imidazol-2-yl)benzamide] results in decreased expression of NKAIN3 mRNA (PMID 27188386)
- [NOG protein co-treated with methylmercuric chloride co-treated with dorsomorphin co-treated with 4-(5-benzo(1,3)dioxol-5-yl-4-pyridin-2-yl-1H-imidazol-2-yl)benzamide] results in increased expression of NLN mRNA (PMID 27188386)
- [NOG protein co-treated with methylmercuric chloride co-treated with dorsomorphin co-treated with 4-(5-benzo(1,3)dioxol-5-yl-4-pyridin-2-yl-1H-imidazol-2-yl)benzamide] results in decreased expression of NR2F2-AS1 mRNA (PMID 27188386)
- [NOG protein co-treated with methylmercuric chloride co-treated with dorsomorphin co-treated with 4-(5-benzo(1,3)dioxol-5-yl-4-pyridin-2-yl-1H-imidazol-2-yl)benzamide] results in decreased expression of PLP1 mRNA (PMID 27188386)
- [NOG protein co-treated with methylmercuric chloride co-treated with dorsomorphin co-treated with 4-(5-benzo(1,3)dioxol-5-yl-4-pyridin-2-yl-1H-imidazol-2-yl)benzamide] results in decreased expression of PRSS23 mRNA (PMID 27188386)
- [NOG protein co-treated with methylmercuric chloride co-treated with dorsomorphin co-treated with 4-(5-benzo(1,3)dioxol-5-yl-4-pyridin-2-yl-1H-imidazol-2-yl)benzamide] results in decreased expression of SNRPN mRNA (PMID 27188386)
- [NOG protein co-treated with methylmercuric chloride co-treated with dorsomorphin co-treated with 4-(5-benzo(1,3)dioxol-5-yl-4-pyridin-2-yl-1H-imidazol-2-yl)benzamide] results in decreased expression of SOX6 mRNA (PMID 27188386)
- [NOG protein co-treated with methylmercuric chloride co-treated with dorsomorphin co-treated with 4-(5-benzo(1,3)dioxol-5-yl-4-pyridin-2-yl-1H-imidazol-2-yl)benzamide] results in decreased expression of SYTL2 mRNA (PMID 27188386)
- [NOG protein co-treated with methylmercuric chloride co-treated with dorsomorphin co-treated with 4-(5-benzo(1,3)dioxol-5-yl-4-pyridin-2-yl-1H-imidazol-2-yl)benzamide] results in decreased expression of TTLL5 mRNA (PMID 27188386)
- [NOG protein co-treated with methylmercuric chloride co-treated with dorsomorphin co-treated with 4-(5-benzo(1,3)dioxol-5-yl-4-pyridin-2-yl-1H-imidazol-2-yl)benzamide] results in decreased expression of VEGFD mRNA (PMID 27188386)
- [NOG protein co-treated with methylmercuric chloride co-treated with dorsomorphin co-treated with 4-(5-benzo(1,3)dioxol-5-yl-4-pyridin-2-yl-1H-imidazol-2-yl)benzamide] results in decreased expression of ZBTB20 mRNA (PMID 27188386)
- [NOG protein co-treated with methylmercuric chloride co-treated with dorsomorphin co-treated with 4-(5-benzo(1,3)dioxol-5-yl-4-pyridin-2-yl-1H-imidazol-2-yl)benzamide] results in decreased expression of ZCCHC7 mRNA (PMID 27188386)
- [NOG protein co-treated with methylmercuric chloride co-treated with dorsomorphin co-treated with 4-(5-benzo(1,3)dioxol-5-yl-4-pyridin-2-yl-1H-imidazol-2-yl)benzamide] results in decreased expression of ZFYVE16 mRNA (PMID 27188386)
- [NOG protein co-treated with methylmercuric chloride co-treated with dorsomorphin co-treated with 4-(5-benzo(1,3)dioxol-5-yl-4-pyridin-2-yl-1H-imidazol-2-yl)benzamide] results in increased expression of NPTX2 mRNA (PMID 27188386)
- [NOG protein co-treated with methylmercuric chloride co-treated with dorsomorphin co-treated with 4-(5-benzo(1,3)dioxol-5-yl-4-pyridin-2-yl-1H-imidazol-2-yl)benzamide] results in increased expression of NQO1 mRNA (PMID 27188386)
- [NOG protein co-treated with methylmercuric chloride co-treated with dorsomorphin co-treated with 4-(5-benzo(1,3)dioxol-5-yl-4-pyridin-2-yl-1H-imidazol-2-yl)benzamide] results in increased expression of NR2F2 mRNA (PMID 27188386)
- [NOG protein co-treated with methylmercuric chloride co-treated with dorsomorphin co-treated with 4-(5-benzo(1,3)dioxol-5-yl-4-pyridin-2-yl-1H-imidazol-2-yl)benzamide] results in increased expression of NRP2 mRNA (PMID 27188386)
- [NOG protein co-treated with methylmercuric chloride co-treated with dorsomorphin co-treated with 4-(5-benzo(1,3)dioxol-5-yl-4-pyridin-2-yl-1H-imidazol-2-yl)benzamide] results in increased expression of NT5DC2 mRNA (PMID 27188386)
- [NOG protein co-treated with methylmercuric chloride co-treated with dorsomorphin co-treated with 4-(5-benzo(1,3)dioxol-5-yl-4-pyridin-2-yl-1H-imidazol-2-yl)benzamide] results in increased expression of NXPE3 mRNA (PMID 27188386)
- [NOG protein co-treated with methylmercuric chloride co-treated with dorsomorphin co-treated with 4-(5-benzo(1,3)dioxol-5-yl-4-pyridin-2-yl-1H-imidazol-2-yl)benzamide] results in increased expression of PALLD mRNA (PMID 27188386)
- [NOG protein co-treated with methylmercuric chloride co-treated with dorsomorphin co-treated with 4-(5-benzo(1,3)dioxol-5-yl-4-pyridin-2-yl-1H-imidazol-2-yl)benzamide] results in increased expression of PAPPA mRNA (PMID 27188386)
- [NOG protein co-treated with methylmercuric chloride co-treated with dorsomorphin co-treated with 4-(5-benzo(1,3)dioxol-5-yl-4-pyridin-2-yl-1H-imidazol-2-yl)benzamide] results in increased expression of PAWR mRNA (PMID 27188386)
- [NOG protein co-treated with methylmercuric chloride co-treated with dorsomorphin co-treated with 4-(5-benzo(1,3)dioxol-5-yl-4-pyridin-2-yl-1H-imidazol-2-yl)benzamide] results in increased expression of PDLIM1 mRNA (PMID 27188386)
- [NOG protein co-treated with methylmercuric chloride co-treated with dorsomorphin co-treated with 4-(5-benzo(1,3)dioxol-5-yl-4-pyridin-2-yl-1H-imidazol-2-yl)benzamide] results in increased expression of PDZRN3 mRNA (PMID 27188386)
- [NOG protein co-treated with methylmercuric chloride co-treated with dorsomorphin co-treated with 4-(5-benzo(1,3)dioxol-5-yl-4-pyridin-2-yl-1H-imidazol-2-yl)benzamide] results in increased expression of PEG10 mRNA (PMID 27188386)
- [NOG protein co-treated with methylmercuric chloride co-treated with dorsomorphin co-treated with 4-(5-benzo(1,3)dioxol-5-yl-4-pyridin-2-yl-1H-imidazol-2-yl)benzamide] results in increased expression of PHACTR2 mRNA (PMID 27188386)
- [NOG protein co-treated with methylmercuric chloride co-treated with dorsomorphin co-treated with 4-(5-benzo(1,3)dioxol-5-yl-4-pyridin-2-yl-1H-imidazol-2-yl)benzamide] results in increased expression of PHF21B mRNA (PMID 27188386)
- [NOG protein co-treated with methylmercuric chloride co-treated with dorsomorphin co-treated with 4-(5-benzo(1,3)dioxol-5-yl-4-pyridin-2-yl-1H-imidazol-2-yl)benzamide] results in increased expression of PHLDA1 mRNA (PMID 27188386)
- [NOG protein co-treated with methylmercuric chloride co-treated with dorsomorphin co-treated with 4-(5-benzo(1,3)dioxol-5-yl-4-pyridin-2-yl-1H-imidazol-2-yl)benzamide] results in increased expression of PHLDA2 mRNA (PMID 27188386)
- [NOG protein co-treated with methylmercuric chloride co-treated with dorsomorphin co-treated with 4-(5-benzo(1,3)dioxol-5-yl-4-pyridin-2-yl-1H-imidazol-2-yl)benzamide] results in increased expression of PICALM mRNA (PMID 27188386)
- [NOG protein co-treated with methylmercuric chloride co-treated with dorsomorphin co-treated with 4-(5-benzo(1,3)dioxol-5-yl-4-pyridin-2-yl-1H-imidazol-2-yl)benzamide] results in increased expression of PIM1 mRNA (PMID 27188386)
- [NOG protein co-treated with methylmercuric chloride co-treated with dorsomorphin co-treated with 4-(5-benzo(1,3)dioxol-5-yl-4-pyridin-2-yl-1H-imidazol-2-yl)benzamide] results in increased expression of PIR mRNA (PMID 27188386)
- [NOG protein co-treated with methylmercuric chloride co-treated with dorsomorphin co-treated with 4-(5-benzo(1,3)dioxol-5-yl-4-pyridin-2-yl-1H-imidazol-2-yl)benzamide] results in increased expression of PKDCC mRNA (PMID 27188386)
- [NOG protein co-treated with methylmercuric chloride co-treated with dorsomorphin co-treated with 4-(5-benzo(1,3)dioxol-5-yl-4-pyridin-2-yl-1H-imidazol-2-yl)benzamide] results in increased expression of PKP2 mRNA (PMID 27188386)
- [NOG protein co-treated with methylmercuric chloride co-treated with dorsomorphin co-treated with 4-(5-benzo(1,3)dioxol-5-yl-4-pyridin-2-yl-1H-imidazol-2-yl)benzamide] results in increased expression of PKP4 mRNA (PMID 27188386)
- [NOG protein co-treated with methylmercuric chloride co-treated with dorsomorphin co-treated with 4-(5-benzo(1,3)dioxol-5-yl-4-pyridin-2-yl-1H-imidazol-2-yl)benzamide] results in increased expression of PLK2 mRNA (PMID 27188386)
- [NOG protein co-treated with methylmercuric chloride co-treated with dorsomorphin co-treated with 4-(5-benzo(1,3)dioxol-5-yl-4-pyridin-2-yl-1H-imidazol-2-yl)benzamide] results in increased expression of PLOD2 mRNA (PMID 27188386)
- [NOG protein co-treated with methylmercuric chloride co-treated with dorsomorphin co-treated with 4-(5-benzo(1,3)dioxol-5-yl-4-pyridin-2-yl-1H-imidazol-2-yl)benzamide] results in increased expression of PMAIP1 mRNA (PMID 27188386)
- [NOG protein co-treated with methylmercuric chloride co-treated with dorsomorphin co-treated with 4-(5-benzo(1,3)dioxol-5-yl-4-pyridin-2-yl-1H-imidazol-2-yl)benzamide] results in increased expression of PODXL mRNA (PMID 27188386)
- [NOG protein co-treated with methylmercuric chloride co-treated with dorsomorphin co-treated with 4-(5-benzo(1,3)dioxol-5-yl-4-pyridin-2-yl-1H-imidazol-2-yl)benzamide] results in increased expression of POLR3G mRNA (PMID 27188386)
- [NOG protein co-treated with methylmercuric chloride co-treated with dorsomorphin co-treated with 4-(5-benzo(1,3)dioxol-5-yl-4-pyridin-2-yl-1H-imidazol-2-yl)benzamide] results in increased expression of PPM1H mRNA (PMID 27188386)
- [NOG protein co-treated with methylmercuric chloride co-treated with dorsomorphin co-treated with 4-(5-benzo(1,3)dioxol-5-yl-4-pyridin-2-yl-1H-imidazol-2-yl)benzamide] results in increased expression of PPP3R1 mRNA (PMID 27188386)
- [NOG protein co-treated with methylmercuric chloride co-treated with dorsomorphin co-treated with 4-(5-benzo(1,3)dioxol-5-yl-4-pyridin-2-yl-1H-imidazol-2-yl)benzamide] results in increased expression of PRCC mRNA (PMID 27188386)
- [NOG protein co-treated with methylmercuric chloride co-treated with dorsomorphin co-treated with 4-(5-benzo(1,3)dioxol-5-yl-4-pyridin-2-yl-1H-imidazol-2-yl)benzamide] results in increased expression of PTMS mRNA (PMID 27188386)
- [NOG protein co-treated with methylmercuric chloride co-treated with dorsomorphin co-treated with 4-(5-benzo(1,3)dioxol-5-yl-4-pyridin-2-yl-1H-imidazol-2-yl)benzamide] results in increased expression of PTPN11 mRNA (PMID 27188386)
- [NOG protein co-treated with methylmercuric chloride co-treated with dorsomorphin co-treated with 4-(5-benzo(1,3)dioxol-5-yl-4-pyridin-2-yl-1H-imidazol-2-yl)benzamide] results in increased expression of RAB31 mRNA (PMID 27188386)
- [NOG protein co-treated with methylmercuric chloride co-treated with dorsomorphin co-treated with 4-(5-benzo(1,3)dioxol-5-yl-4-pyridin-2-yl-1H-imidazol-2-yl)benzamide] results in increased expression of RAD54B mRNA (PMID 27188386)
- [NOG protein co-treated with methylmercuric chloride co-treated with dorsomorphin co-treated with 4-(5-benzo(1,3)dioxol-5-yl-4-pyridin-2-yl-1H-imidazol-2-yl)benzamide] results in increased expression of RANBP9 mRNA (PMID 27188386)
- [NOG protein co-treated with methylmercuric chloride co-treated with dorsomorphin co-treated with 4-(5-benzo(1,3)dioxol-5-yl-4-pyridin-2-yl-1H-imidazol-2-yl)benzamide] results in increased expression of RBPMS2 mRNA (PMID 27188386)
- [NOG protein co-treated with methylmercuric chloride co-treated with dorsomorphin co-treated with 4-(5-benzo(1,3)dioxol-5-yl-4-pyridin-2-yl-1H-imidazol-2-yl)benzamide] results in increased expression of RBPMS mRNA (PMID 27188386)
- [NOG protein co-treated with methylmercuric chloride co-treated with dorsomorphin co-treated with 4-(5-benzo(1,3)dioxol-5-yl-4-pyridin-2-yl-1H-imidazol-2-yl)benzamide] results in increased expression of RHOB mRNA (PMID 27188386)
- [NOG protein co-treated with methylmercuric chloride co-treated with dorsomorphin co-treated with 4-(5-benzo(1,3)dioxol-5-yl-4-pyridin-2-yl-1H-imidazol-2-yl)benzamide] results in increased expression of RHOBTB3 mRNA (PMID 27188386)
- [NOG protein co-treated with methylmercuric chloride co-treated with dorsomorphin co-treated with 4-(5-benzo(1,3)dioxol-5-yl-4-pyridin-2-yl-1H-imidazol-2-yl)benzamide] results in increased expression of RHOQ mRNA (PMID 27188386)
- [NOG protein co-treated with methylmercuric chloride co-treated with dorsomorphin co-treated with 4-(5-benzo(1,3)dioxol-5-yl-4-pyridin-2-yl-1H-imidazol-2-yl)benzamide] results in increased expression of RRBP1 mRNA (PMID 27188386)
- [NOG protein co-treated with methylmercuric chloride co-treated with dorsomorphin co-treated with 4-(5-benzo(1,3)dioxol-5-yl-4-pyridin-2-yl-1H-imidazol-2-yl)benzamide] results in increased expression of S100A10 mRNA (PMID 27188386)
- [NOG protein co-treated with methylmercuric chloride co-treated with dorsomorphin co-treated with 4-(5-benzo(1,3)dioxol-5-yl-4-pyridin-2-yl-1H-imidazol-2-yl)benzamide] results in increased expression of SALL1 mRNA (PMID 27188386)
- [NOG protein co-treated with methylmercuric chloride co-treated with dorsomorphin co-treated with 4-(5-benzo(1,3)dioxol-5-yl-4-pyridin-2-yl-1H-imidazol-2-yl)benzamide] results in increased expression of SAMD4A mRNA (PMID 27188386)
- [NOG protein co-treated with methylmercuric chloride co-treated with dorsomorphin co-treated with 4-(5-benzo(1,3)dioxol-5-yl-4-pyridin-2-yl-1H-imidazol-2-yl)benzamide] results in increased expression of SART3 mRNA (PMID 27188386)
- [NOG protein co-treated with methylmercuric chloride co-treated with dorsomorphin co-treated with 4-(5-benzo(1,3)dioxol-5-yl-4-pyridin-2-yl-1H-imidazol-2-yl)benzamide] results in increased expression of SBF2 mRNA (PMID 27188386)
- [NOG protein co-treated with methylmercuric chloride co-treated with dorsomorphin co-treated with 4-(5-benzo(1,3)dioxol-5-yl-4-pyridin-2-yl-1H-imidazol-2-yl)benzamide] results in increased expression of SBK1 mRNA (PMID 27188386)
- [NOG protein co-treated with methylmercuric chloride co-treated with dorsomorphin co-treated with 4-(5-benzo(1,3)dioxol-5-yl-4-pyridin-2-yl-1H-imidazol-2-yl)benzamide] results in increased expression of SDK2 mRNA (PMID 27188386)
- [NOG protein co-treated with methylmercuric chloride co-treated with dorsomorphin co-treated with 4-(5-benzo(1,3)dioxol-5-yl-4-pyridin-2-yl-1H-imidazol-2-yl)benzamide] results in increased expression of SEMA6A mRNA (PMID 27188386)
- [NOG protein co-treated with methylmercuric chloride co-treated with dorsomorphin co-treated with 4-(5-benzo(1,3)dioxol-5-yl-4-pyridin-2-yl-1H-imidazol-2-yl)benzamide] results in increased expression of SEPTIN11 mRNA (PMID 27188386)
- [NOG protein co-treated with methylmercuric chloride co-treated with dorsomorphin co-treated with 4-(5-benzo(1,3)dioxol-5-yl-4-pyridin-2-yl-1H-imidazol-2-yl)benzamide] results in increased expression of SF3A1 mRNA (PMID 27188386)
- [NOG protein co-treated with methylmercuric chloride co-treated with dorsomorphin co-treated with 4-(5-benzo(1,3)dioxol-5-yl-4-pyridin-2-yl-1H-imidazol-2-yl)benzamide] results in increased expression of SHANK2 mRNA (PMID 27188386)
- [NOG protein co-treated with methylmercuric chloride co-treated with dorsomorphin co-treated with 4-(5-benzo(1,3)dioxol-5-yl-4-pyridin-2-yl-1H-imidazol-2-yl)benzamide] results in increased expression of SHC1 mRNA (PMID 27188386)
- [NOG protein co-treated with methylmercuric chloride co-treated with dorsomorphin co-treated with 4-(5-benzo(1,3)dioxol-5-yl-4-pyridin-2-yl-1H-imidazol-2-yl)benzamide] results in increased expression of SHMT2 mRNA (PMID 27188386)
- [NOG protein co-treated with methylmercuric chloride co-treated with dorsomorphin co-treated with 4-(5-benzo(1,3)dioxol-5-yl-4-pyridin-2-yl-1H-imidazol-2-yl)benzamide] results in increased expression of SLAIN2 mRNA (PMID 27188386)
- [NOG protein co-treated with methylmercuric chloride co-treated with dorsomorphin co-treated with 4-(5-benzo(1,3)dioxol-5-yl-4-pyridin-2-yl-1H-imidazol-2-yl)benzamide] results in increased expression of SLC2A3 mRNA (PMID 27188386)
- [NOG protein co-treated with methylmercuric chloride co-treated with dorsomorphin co-treated with 4-(5-benzo(1,3)dioxol-5-yl-4-pyridin-2-yl-1H-imidazol-2-yl)benzamide] results in increased expression of SLC4A7 mRNA (PMID 27188386)
- [NOG protein co-treated with methylmercuric chloride co-treated with dorsomorphin co-treated with 4-(5-benzo(1,3)dioxol-5-yl-4-pyridin-2-yl-1H-imidazol-2-yl)benzamide] results in increased expression of SLC7A1 mRNA (PMID 27188386)
- [NOG protein co-treated with methylmercuric chloride co-treated with dorsomorphin co-treated with 4-(5-benzo(1,3)dioxol-5-yl-4-pyridin-2-yl-1H-imidazol-2-yl)benzamide] results in increased expression of SLC7A5 mRNA (PMID 27188386)
- [NOG protein co-treated with methylmercuric chloride co-treated with dorsomorphin co-treated with 4-(5-benzo(1,3)dioxol-5-yl-4-pyridin-2-yl-1H-imidazol-2-yl)benzamide] results in increased expression of SMARCA4 mRNA (PMID 27188386)
- [NOG protein co-treated with methylmercuric chloride co-treated with dorsomorphin co-treated with 4-(5-benzo(1,3)dioxol-5-yl-4-pyridin-2-yl-1H-imidazol-2-yl)benzamide] results in increased expression of SMCR8 mRNA (PMID 27188386)
- [NOG protein co-treated with methylmercuric chloride co-treated with dorsomorphin co-treated with 4-(5-benzo(1,3)dioxol-5-yl-4-pyridin-2-yl-1H-imidazol-2-yl)benzamide] results in increased expression of SOX8 mRNA (PMID 27188386)
- [NOG protein co-treated with methylmercuric chloride co-treated with dorsomorphin co-treated with 4-(5-benzo(1,3)dioxol-5-yl-4-pyridin-2-yl-1H-imidazol-2-yl)benzamide] results in increased expression of SP5 mRNA (PMID 27188386)
- [NOG protein co-treated with methylmercuric chloride co-treated with dorsomorphin co-treated with 4-(5-benzo(1,3)dioxol-5-yl-4-pyridin-2-yl-1H-imidazol-2-yl)benzamide] results in increased expression of SPP1 mRNA (PMID 27188386)
- [NOG protein co-treated with methylmercuric chloride co-treated with dorsomorphin co-treated with 4-(5-benzo(1,3)dioxol-5-yl-4-pyridin-2-yl-1H-imidazol-2-yl)benzamide] results in increased expression of STK26 mRNA (PMID 27188386)
- [NOG protein co-treated with methylmercuric chloride co-treated with dorsomorphin co-treated with 4-(5-benzo(1,3)dioxol-5-yl-4-pyridin-2-yl-1H-imidazol-2-yl)benzamide] results in increased expression of STK4 mRNA (PMID 27188386)
- [NOG protein co-treated with methylmercuric chloride co-treated with dorsomorphin co-treated with 4-(5-benzo(1,3)dioxol-5-yl-4-pyridin-2-yl-1H-imidazol-2-yl)benzamide] results in increased expression of STMN2 mRNA (PMID 27188386)
- [NOG protein co-treated with methylmercuric chloride co-treated with dorsomorphin co-treated with 4-(5-benzo(1,3)dioxol-5-yl-4-pyridin-2-yl-1H-imidazol-2-yl)benzamide] results in increased expression of STX16 mRNA (PMID 27188386)
- [NOG protein co-treated with methylmercuric chloride co-treated with dorsomorphin co-treated with 4-(5-benzo(1,3)dioxol-5-yl-4-pyridin-2-yl-1H-imidazol-2-yl)benzamide] results in increased expression of STXBP1 mRNA (PMID 27188386)
- [NOG protein co-treated with methylmercuric chloride co-treated with dorsomorphin co-treated with 4-(5-benzo(1,3)dioxol-5-yl-4-pyridin-2-yl-1H-imidazol-2-yl)benzamide] results in increased expression of SULF2 mRNA (PMID 27188386)
- [NOG protein co-treated with methylmercuric chloride co-treated with dorsomorphin co-treated with 4-(5-benzo(1,3)dioxol-5-yl-4-pyridin-2-yl-1H-imidazol-2-yl)benzamide] results in increased expression of SYNCRIP mRNA (PMID 27188386)
- [NOG protein co-treated with methylmercuric chloride co-treated with dorsomorphin co-treated with 4-(5-benzo(1,3)dioxol-5-yl-4-pyridin-2-yl-1H-imidazol-2-yl)benzamide] results in increased expression of SYNJ2 mRNA (PMID 27188386)
- [NOG protein co-treated with methylmercuric chloride co-treated with dorsomorphin co-treated with 4-(5-benzo(1,3)dioxol-5-yl-4-pyridin-2-yl-1H-imidazol-2-yl)benzamide] results in increased expression of TACC3 mRNA (PMID 27188386)
- [NOG protein co-treated with methylmercuric chloride co-treated with dorsomorphin co-treated with 4-(5-benzo(1,3)dioxol-5-yl-4-pyridin-2-yl-1H-imidazol-2-yl)benzamide] results in increased expression of TAFA5 mRNA (PMID 27188386)
- [NOG protein co-treated with methylmercuric chloride co-treated with dorsomorphin co-treated with 4-(5-benzo(1,3)dioxol-5-yl-4-pyridin-2-yl-1H-imidazol-2-yl)benzamide] results in increased expression of TAGLN mRNA (PMID 27188386)
- [NOG protein co-treated with methylmercuric chloride co-treated with dorsomorphin co-treated with 4-(5-benzo(1,3)dioxol-5-yl-4-pyridin-2-yl-1H-imidazol-2-yl)benzamide] results in increased expression of TES mRNA (PMID 27188386)
- [NOG protein co-treated with methylmercuric chloride co-treated with dorsomorphin co-treated with 4-(5-benzo(1,3)dioxol-5-yl-4-pyridin-2-yl-1H-imidazol-2-yl)benzamide] results in increased expression of TET3 mRNA (PMID 27188386)
- [NOG protein co-treated with methylmercuric chloride co-treated with dorsomorphin co-treated with 4-(5-benzo(1,3)dioxol-5-yl-4-pyridin-2-yl-1H-imidazol-2-yl)benzamide] results in increased expression of TFAP2C mRNA (PMID 27188386)
- [NOG protein co-treated with methylmercuric chloride co-treated with dorsomorphin co-treated with 4-(5-benzo(1,3)dioxol-5-yl-4-pyridin-2-yl-1H-imidazol-2-yl)benzamide] results in increased expression of THBS1 mRNA (PMID 27188386)
- [NOG protein co-treated with methylmercuric chloride co-treated with dorsomorphin co-treated with 4-(5-benzo(1,3)dioxol-5-yl-4-pyridin-2-yl-1H-imidazol-2-yl)benzamide] results in increased expression of TMED2 mRNA (PMID 27188386)
- [NOG protein co-treated with methylmercuric chloride co-treated with dorsomorphin co-treated with 4-(5-benzo(1,3)dioxol-5-yl-4-pyridin-2-yl-1H-imidazol-2-yl)benzamide] results in increased expression of TMEM255A mRNA (PMID 27188386)
